# GPR56-CD81-Galphaq/11-Gbeta complex

Organism: Homo sapiens

## Subunits
CD81 antigen (CD81, UniProt P60033). May play an important role in the regulation of lymphoma cell growth. Interacts with a 16-kDa Leu-13 protein to form a complex possibly involved in signal transduction. May act as the viral receptor for HCV.
G-protein coupled receptor 56 (GPR56, UniProt Q9Y653). Involved in cell adhesion and probably in cell-cell interactions. Regulates the migration of neural precursor cells. Receptor for collagen III/COL3A1 in the developing brain and involved in regulation of cortical development, specifically in maintenance of the pial basemant membrane integrity and in cortical lamination. Binding to the COL3A1 ligand inhibits neuronal migration and activates the RhoA pathway by coupling to GNA13 and possibly GNA12. Isoforms show differences in receptor signaling, specifically in serum response element (SRE) transcriptional activation upon overexpression. Overexpression inhibits melanoma tumor growth and metastasis and, during melanoma progression, regulates VEGFA production and angiogenesis through PRKCA; unprocessed GPR56 is inhibiting and GPR56 NT is activating angiogenesis. Required for normal cortical development and regulation of neuroprogenitor cells proliferation.
Guanine nucleotide-binding protein G(I)/G(S)/G(T) subunit beta-2 (GNB2, UniProt P62879). Guanine nucleotide-binding proteins (G proteins) are involved as a modulator or transducer in various transmembrane signaling systems. The beta and gamma chains are required for the GTPase activity, for replacement of GDP by GTP, and for G protein- effector interaction
Guanine nucleotide-binding protein G(I)/G(S)/G(T) subunit beta-3 (GNB3, UniProt P16520). Guanine nucleotide-binding proteins (G proteins) are involved as a modulator or transducer in various transmembrane signaling systems. The beta and gamma chains are required for the GTPase activity, for replacement of GDP by GTP, and for G protein- effector interaction